A microbial biotransformation rule
Aerobic Likelihood: Very likely
EAWAG-BBD Reaction(s):
spontaneous
Comments:
Based on M. D. Mihovilovic (2006) Curr Org Chem 10:1265-1287.

Rule bt0346: 5-Hydroxyoxepan-2-one derivative -> 5-(2-Hydroxyethyl)oxolan-2-one derivative.